Curated chemical-gene interactions, Comparative Toxicogenomics Database
Organism: Bos taurus

Effects on cell and tissue processes:
- the compound results in increased apoptotic process, in Adrenal Glands, Capillaries, Endothelial Cells (PMID 10766175)
- the compound results in decreased cell cycle, in Adrenal Glands, Capillaries, Endothelial Cells (PMID 10766175)

Compound: perfosfamide (MeSH C011272)
